# ScrR regulon

Organism: Bifidobacterium animalis subsp. lactis AD011
Source: RegPrecise 3
Regulator type: Transcription factor
Size: 3 genes in 2 operons
Method: comparative genomics reconstruction; positions are relative to the first gene's start codon

Regulated operons:
- scrR. Sites: GTATCGAACCGGTTCGAGTA at -220 (score 6.2); GTATCAAACCGGTTCGATAT at -153 (score 6.7); TCGTCAAACCGGTTCGATAC at -61 (score 6.2). Genes: scrR (BLA_0128): Sucrose operon repressor, LacI family.
- scrP-scrT2. Sites: GTATCGAACCGGTTTGACGA at -265 (score 6.2); ATATCGAACCGGTTTGATAC at -173 (score 6.7); TACTCGAACCGGTTCGATAC at -106 (score 6.2). Genes: scrP (BLA_0129): Sucrose phosphorylase (EC 2.4.1.7); scrT2 (BLA_0130): Sucrose permease, MFS family.

Biological process: Sucrose utilization
Effector: Sucrose
Regulator family: LacI
Regulator locus tag: BLA_0128
Regulog: ScrR - Bifidobacteriaceae
